Curated chemical-gene interactions, Comparative Toxicogenomics Database (part 22 of 41)
Organism: Mus musculus

- [the compound co-treated with Dietary Sucrose] results in increased expression of PARP1 protein (PMID 31273855)
- N-(oxo-5,6-dihydrophenanthridin-2-yl)-N,N-dimethylacetamide hydrochloride inhibits the reaction [[the compound co-treated with Dietary Sucrose] results in increased expression of PARP1 protein] (PMID 31273855)
- N-(oxo-5,6-dihydrophenanthridin-2-yl)-N,N-dimethylacetamide hydrochloride inhibits the reaction [the compound results in increased activity of PARP1 protein] (PMID 30165350)
- puerarin inhibits the reaction [[the compound co-treated with Dietary Sucrose] results in increased expression of PARP1 protein] (PMID 31273855)
- scutellarin inhibits the reaction [[Streptozocin co-treated with the compound] results in increased expression of PARP1 mRNA] (PMID 34610774)
- [Streptozocin co-treated with the compound] results in increased expression of PARP1 mRNA (PMID 34610774)
- 3,4,3',4'-tetrachlorobiphenyl inhibits the reaction [the compound results in increased expression of PARP16 mRNA] (PMID 19467301)
- Diethylhexyl Phthalate promotes the reaction [[Streptozocin co-treated with the compound co-treated with Dietary Sugars] results in decreased expression of PAX8 mRNA] (PMID 32303808)
- [Streptozocin co-treated with the compound co-treated with Dietary Sugars] results in decreased expression of PAX8 mRNA (PMID 32303808)
- [caffeic acid phenethyl ester co-treated with the compound] results in decreased activity of PC protein (PMID 28223344)
- GW 4064 inhibits the reaction [[caffeic acid phenethyl ester co-treated with the compound] results in decreased activity of PC protein] (PMID 28223344)
- [N-palmitoylsphingosine co-treated with the compound] results in increased activity of PC protein (PMID 28223344)
- ursodoxicoltaurine inhibits the reaction [[N-palmitoylsphingosine co-treated with the compound] results in increased activity of PC protein] (PMID 28223344)
- [1-Deoxynojirimycin co-treated with Polysaccharides] inhibits the reaction [[the compound co-treated with Streptozocin] results in increased expression of PCK1 protein] (PMID 25446853)
- 3,4,3',4'-tetrachlorobiphenyl inhibits the reaction [the compound results in increased expression of PCK1 mRNA] (PMID 19467301)
- 4-(4-fluorophenyl)sulfonyl-5-methylthio-2-phenyloxazole analog inhibits the reaction [the compound results in increased expression of PCK1 mRNA] (PMID 29650965)
- AM 251 inhibits the reaction [the compound results in increased expression of PCK1 mRNA] (PMID 26847930)
- AM 251 inhibits the reaction [the compound results in increased expression of PCK1 protein] (PMID 26847930)
- bisphenol A promotes the reaction [the compound results in increased expression of PCK1 mRNA] (PMID 33265944)
- [Cholesterol, Dietary co-treated with the compound] results in decreased expression of PCK1 mRNA (PMID 32923658)
- [the compound co-treated with aroclor 1260] results in decreased expression of PCK1 mRNA (PMID 24998970)
- [the compound co-treated with Dietary Sucrose] results in decreased expression of PCK1 mRNA (PMID 21462320)
- [the compound co-treated with Dietary Sugars] results in decreased expression of PCK1 mRNA (PMID 28611668)
- [the compound co-treated with Lovastatin] affects the expression of PCK1 mRNA (PMID 29852127)
- [the compound co-treated with Streptozocin] results in increased expression of PCK1 protein (PMID 25446853)
- [Diethylhexyl Phthalate co-treated with the compound] results in decreased expression of PCK1 mRNA (PMID 34303773)
- ginsenoside Re inhibits the reaction [the compound results in increased expression of PCK1 mRNA] (PMID 21971952)
- lac dye inhibits the reaction [the compound results in increased expression of PCK1 mRNA] (PMID 36828244)
- Plant Extracts inhibits the reaction [the compound results in increased expression of PCK1 mRNA] (PMID 22967722)
- Quercetin inhibits the reaction [[the compound co-treated with Dietary Sucrose] results in decreased expression of PCK1 mRNA] (PMID 21462320)
- Rosiglitazone promotes the reaction [[the compound co-treated with Dietary Sugars] results in decreased expression of PCK1 mRNA] (PMID 28611668)
- rutamarin promotes the reaction [the compound results in increased expression of PCK1 mRNA] (PMID 22384078)
- Sodium Selenite promotes the reaction [[Streptozocin co-treated with the compound] results in increased expression of PCK1 mRNA] (PMID 26522834)
- [Streptozocin co-treated with the compound] results in increased expression of PCK1 mRNA (PMID 26522834)
- torularhodin inhibits the reaction [the compound results in decreased expression of PCK1 protein] (PMID 36234935)
- the compound promotes the reaction [imidacloprid results in increased expression of PCK2 mRNA] (PMID 27960282)
- imidacloprid promotes the reaction [the compound results in increased expression of PCK2 mRNA] (PMID 27960282)
- [Vinyl Chloride co-treated with the compound co-treated with Dietary Carbohydrates] results in increased expression of PCNA protein (PMID 37061008)
- 3,4,3',4'-tetrachlorobiphenyl inhibits the reaction [the compound results in increased expression of PCSK4 mRNA] (PMID 19467301)
- [1-Deoxynojirimycin co-treated with Polysaccharides] inhibits the reaction [[the compound co-treated with Streptozocin] results in increased expression of PCX protein] (PMID 25446853)
- [the compound co-treated with Dietary Sucrose] results in increased expression of PCX protein (PMID 39910959)
- [the compound co-treated with Streptozocin] results in increased expression of PCX protein (PMID 25446853)
- Rimonabant inhibits the reaction [the compound results in decreased expression of PCX mRNA] (PMID 19030233)
- Rimonabant inhibits the reaction [the compound results in increased expression of PCYOX1 mRNA] (PMID 19030233)
- [the compound co-treated with Dietary Sucrose] results in decreased expression of PDAP1 protein (PMID 39910959)
- [the compound co-treated with Dietary Sugars] promotes the reaction [AQ28A compound analog binds to PDE10A protein] (PMID 27247380)
- 3,4,3',4'-tetrachlorobiphenyl inhibits the reaction [the compound results in increased expression of PDE4DIP mRNA] (PMID 19467301)
- [Streptozocin co-treated with the compound co-treated with Diethylhexyl Phthalate] results in increased expression of PDE6C mRNA (PMID 33484791)
- Diethylhexyl Phthalate inhibits the reaction [[Streptozocin co-treated with the compound] results in decreased expression of PDGFRL mRNA] (PMID 33484791)
- [Streptozocin co-treated with the compound] results in decreased expression of PDGFRL mRNA (PMID 33484791)
- celastrol inhibits the reaction [the compound results in increased phosphorylation of PDHA1 protein] (PMID 35679966)
- celastrol inhibits the reaction [the compound results in decreased expression of PDHB mRNA] (PMID 35679966)
- [the compound co-treated with Dietary Sucrose] results in increased expression of PDIA4 protein (PMID 39910959)
- [1-Deoxynojirimycin co-treated with Polysaccharides] inhibits the reaction [[the compound co-treated with Streptozocin] results in increased expression of PDK1 mRNA] (PMID 25446853)
- [the compound co-treated with Streptozocin] results in increased expression of PDK1 mRNA (PMID 25446853)
- celastrol inhibits the reaction [the compound results in increased expression of PDK4 mRNA] (PMID 35679966)
- celastrol inhibits the reaction [the compound results in increased expression of PDK4 protein] (PMID 35679966)
- [the compound co-treated with Dietary Sucrose] results in decreased expression of PDK4 mRNA (PMID 28433925)
- [the compound co-treated with perfluoro-n-nonanoic acid] results in increased expression of PDK4 mRNA (PMID 33483757)
- imeglimin inhibits the reaction [[NG-Nitroarginine Methyl Ester co-treated with the compound] results in increased expression of PDK4 mRNA] (PMID 34375928)
- neohesperidin inhibits the reaction [the compound results in decreased expression of PDK4 mRNA] (PMID 32759940)
- [NG-Nitroarginine Methyl Ester co-treated with the compound] results in increased expression of PDK4 mRNA (PMID 34375928)
- [Rosiglitazone co-treated with the compound co-treated with Dietary Sugars] results in increased expression of PDK4 mRNA (PMID 28611668)
- celastrol inhibits the reaction [the compound results in decreased expression of PDP1 mRNA] (PMID 35679966)
- celastrol inhibits the reaction [the compound results in decreased expression of PDP1 protein] (PMID 35679966)
- [the compound co-treated with Streptozocin] results in decreased expression of PDX1 mRNA (PMID 33359794)
- [the compound co-treated with Streptozocin] results in decreased expression of PDX1 protein (PMID 33359794)
- ginsenoside Rh4 inhibits the reaction [[the compound co-treated with Streptozocin] results in decreased expression of PDX1 mRNA] (PMID 33359794)
- ginsenoside Rh4 inhibits the reaction [[the compound co-treated with Streptozocin] results in decreased expression of PDX1 protein] (PMID 33359794)
- 3,4,3',4'-tetrachlorobiphenyl inhibits the reaction [the compound results in increased expression of PDXK mRNA] (PMID 19467301)
- [the compound co-treated with Streptozocin] results in increased expression of PECAM1 protein (PMID 27097221)
- Rosuvastatin Calcium inhibits the reaction [[the compound co-treated with Streptozocin] results in increased expression of PECAM1 protein] (PMID 27097221)
- sarpogrelate inhibits the reaction [[the compound co-treated with Streptozocin] results in increased expression of PECAM1 protein] (PMID 27097221)
- [the compound co-treated with Fructose] results in increased expression of PEMT mRNA (PMID 29416063)
- 3,4,3',4'-tetrachlorobiphenyl inhibits the reaction [the compound results in increased expression of PER2 mRNA] (PMID 19467301)
- [the compound co-treated with Dietary Sucrose] results in increased expression of PER2 mRNA (PMID 28433925)
- 3,4,3',4'-tetrachlorobiphenyl inhibits the reaction [the compound results in increased expression of PER3 mRNA] (PMID 19467301)
- [the compound co-treated with Dietary Sucrose] results in increased expression of PER3 mRNA (PMID 28433925)
- 3,4,3',4'-tetrachlorobiphenyl inhibits the reaction [the compound results in increased expression of PEX11A mRNA] (PMID 19467301)
- [the compound co-treated with Dietary Sucrose] results in decreased expression of PEX19 protein (PMID 39910959)
- 3,4,3',4'-tetrachlorobiphenyl inhibits the reaction [the compound results in increased expression of PEX26 mRNA] (PMID 19467301)
- 3,4,3',4'-tetrachlorobiphenyl inhibits the reaction [the compound results in increased expression of PEX6 mRNA] (PMID 19467301)
- [the compound co-treated with Dietary Sucrose] results in increased expression of PFDN4 protein (PMID 39910959)
- celastrol inhibits the reaction [the compound results in decreased expression of PFKM mRNA] (PMID 35679966)
- [1-Deoxynojirimycin co-treated with Polysaccharides] inhibits the reaction [[the compound co-treated with Streptozocin] results in decreased expression of PFKP protein] (PMID 25446853)
- [the compound co-treated with Streptozocin] results in decreased expression of PFKP protein (PMID 25446853)
- [the compound co-treated with Dietary Sucrose co-treated with 9,10-Dimethyl-1,2-benzanthracene] results in increased expression of PFN1 protein (PMID 39910959)
- celastrol inhibits the reaction [the compound results in decreased expression of PGAM1 mRNA] (PMID 35679966)
- [the compound co-treated with Dietary Sucrose] results in increased expression of PGD protein (PMID 39910959)
- celastrol inhibits the reaction [the compound results in decreased expression of PGK1 mRNA] (PMID 35679966)
- [the compound co-treated with Dietary Sucrose] results in increased expression of PGK1 protein (PMID 39910959)
- [Streptozocin co-treated with the compound co-treated with Diethylhexyl Phthalate] results in decreased expression of PHACTR3 mRNA (PMID 33484791)
- 3,4,3',4'-tetrachlorobiphenyl inhibits the reaction [the compound results in increased expression of PHF14 mRNA] (PMID 19467301)
- Rimonabant inhibits the reaction [the compound results in increased expression of PHIP mRNA] (PMID 19030233)
- 3,4,3',4'-tetrachlorobiphenyl inhibits the reaction [the compound results in increased expression of PHYH mRNA] (PMID 19467301)
- 3,4,3',4'-tetrachlorobiphenyl inhibits the reaction [the compound results in increased expression of PIGR mRNA] (PMID 19467301)
- Rimonabant inhibits the reaction [the compound results in increased expression of PIK3CA mRNA] (PMID 19030233)
- Dibutyl Phthalate promotes the reaction [[Streptozocin co-treated with the compound] results in decreased expression of PIK3CB protein] (PMID 29526571)
- L 783281 inhibits the reaction [Dibutyl Phthalate promotes the reaction [[Streptozocin co-treated with the compound] results in decreased expression of PIK3CB protein]] (PMID 29526571)
- L 783281 inhibits the reaction [[Streptozocin co-treated with the compound] results in decreased expression of PIK3CB protein] (PMID 29526571)
- [Streptozocin co-treated with the compound] results in decreased expression of PIK3CB protein (PMID 29526571)
- 3,4,3',4'-tetrachlorobiphenyl inhibits the reaction [the compound results in increased expression of PIK3R1 mRNA] (PMID 19467301)
- Chromium inhibits the reaction [the compound results in decreased expression of PIK3R1 protein] (PMID 20513351)
- [the compound co-treated with Dietary Sucrose] results in increased expression of PIK3R1 mRNA (PMID 28433925)
- Diethylhexyl Phthalate promotes the reaction [[Streptozocin co-treated with the compound] results in decreased phosphorylation of PIK3R1 protein] (PMID 33484791)
- [Streptozocin co-treated with the compound] results in decreased phosphorylation of PIK3R1 protein (PMID 33484791)
- [the compound co-treated with Streptozocin] results in increased expression of PINK1 mRNA (PMID 33812996)
- Metformin inhibits the reaction [the compound results in decreased expression of PINK1 protein] (PMID 36592823)
- qidan inhibits the reaction [the compound results in decreased expression of PINK1 protein] (PMID 36592823)
- 3,4,3',4'-tetrachlorobiphenyl inhibits the reaction [the compound results in increased expression of PITPNC1 mRNA] (PMID 19467301)
- [1-Deoxynojirimycin co-treated with Polysaccharides] inhibits the reaction [[the compound co-treated with Streptozocin] results in decreased expression of PKLR protein] (PMID 25446853)
- [the compound co-treated with Streptozocin] results in decreased expression of PKLR protein (PMID 25446853)
- the compound inhibits the reaction [endosulfan sulfate results in increased expression of PKLR mRNA] (PMID 33070067)
- the compound promotes the reaction [Tetrachlorodibenzodioxin results in decreased expression of PKLR mRNA] (PMID 27713108)
- Sodium Selenite promotes the reaction [[Streptozocin co-treated with the compound] results in decreased expression of PKLR mRNA] (PMID 26522834)
- [Streptozocin co-treated with the compound] results in decreased expression of PKLR mRNA (PMID 26522834)
- Tetrachlorodibenzodioxin promotes the reaction [the compound results in decreased expression of PKLR mRNA] (PMID 27713108)
- [celastrol co-treated with the compound] results in increased expression of PKM mRNA (PMID 35679966)
- [the compound co-treated with Dietary Sucrose] results in increased expression of PKM protein (PMID 39910959)
- [the compound co-treated with bisphenol AF] results in decreased expression of PLA2G12A mRNA (PMID 36632902)
- [the compound co-treated with bisphenol F] results in decreased expression of PLA2G12A mRNA (PMID 36632902)
- [the compound co-treated with bisphenol F] results in decreased expression of PLA2G4C mRNA (PMID 36632902)
- [Streptozocin co-treated with the compound] results in increased expression of PLA2G7 mRNA (PMID 29127188)
- Rimonabant inhibits the reaction [the compound results in decreased expression of PLAC8 mRNA] (PMID 19030233)
- [Streptozocin co-treated with the compound] results in increased expression of PLAUR mRNA (PMID 29127188)
- [Streptozocin co-treated with the compound co-treated with Diethylhexyl Phthalate] results in decreased expression of PLCH1 mRNA (PMID 33484791)
- [the compound co-treated with Dietary Sucrose] results in decreased expression of PLEC protein (PMID 39910959)
- Rimonabant inhibits the reaction [the compound results in increased expression of PLEKHA1 mRNA] (PMID 19030233)
- [the compound co-treated with sodium arsenite] results in decreased phosphorylation of PLIN1 protein (PMID 36801214)
- Quercetin inhibits the reaction [the compound results in decreased expression of PLIN1 mRNA] (PMID 24025686)
- torularhodin inhibits the reaction [the compound results in increased expression of PLIN2 protein] (PMID 36234935)
- [the compound co-treated with Dietary Sucrose] results in decreased expression of PLIN3 protein (PMID 39910959)
- [the compound co-treated with Dietary Sucrose] results in increased expression of PLIN4 mRNA (PMID 28433925)
- torularhodin inhibits the reaction [the compound results in increased expression of PLIN4 protein] (PMID 36234935)
- torularhodin inhibits the reaction [the compound results in increased expression of PLIN5 protein] (PMID 36234935)
- [propiconazole affects the susceptibility to the compound] which affects the expression of PLS1 mRNA (PMID 39718591)
- [the compound co-treated with Dietary Sucrose] results in decreased expression of PLTP mRNA (PMID 28433925)
- [the compound co-treated with perfluoro-n-nonanoic acid] results in increased expression of PLTP mRNA (PMID 33483757)
- [the compound co-treated with perfluorooctane sulfonic acid] results in increased expression of PLTP mRNA (PMID 33483757)
- [the compound co-treated with Dietary Sucrose] results in decreased expression of PML mRNA (PMID 28433925)
- Rimonabant inhibits the reaction [the compound results in decreased expression of PMM1 mRNA] (PMID 19030233)
- 3,4,3',4'-tetrachlorobiphenyl inhibits the reaction [the compound results in increased expression of PMPCB mRNA] (PMID 19467301)
- [the compound co-treated with Dietary Sucrose] results in decreased expression of PMVK mRNA (PMID 28433925)
- 3,4,3',4'-tetrachlorobiphenyl inhibits the reaction [the compound results in increased expression of PNPLA2 mRNA] (PMID 19467301)
- [the compound co-treated with Dietary Sucrose] results in decreased expression of PNPLA2 mRNA (PMID 28433925)
- [the compound co-treated with Dietary Sugars] results in decreased expression of PNPLA2 mRNA (PMID 28611668)
- [Dietary Sucrose co-treated with the compound co-treated with bisphenol A co-treated with Diethylhexyl Phthalate co-treated with Tetrachlorodibenzodioxin co-treated with 2,4,5,2',4',5'-hexachlorobiphenyl] results in decreased expression of PNPLA2 mRNA (PMID 30722647)
- [Dietary Sucrose co-treated with the compound] results in decreased expression of PNPLA2 mRNA (PMID 30722647)
- INT 131 inhibits the reaction [[the compound co-treated with Dietary Sugars] results in decreased expression of PNPLA2 mRNA] (PMID 28611668)
- nuciferine inhibits the reaction [the compound results in decreased expression of PNPLA2 mRNA] (PMID 38006352)
- nuciferine inhibits the reaction [the compound results in decreased expression of PNPLA2 protein] (PMID 38006352)
- Quercetin inhibits the reaction [the compound results in decreased expression of PNPLA2 mRNA] (PMID 24025686)
- Rosiglitazone inhibits the reaction [[the compound co-treated with Dietary Sugars] results in decreased expression of PNPLA2 mRNA] (PMID 28611668)
- [the compound co-treated with bisphenol AF] results in increased expression of PNPLA3 mRNA (PMID 36632902)
- [the compound co-treated with bisphenol F] results in increased expression of PNPLA3 mRNA (PMID 36632902)
- 3,4,3',4'-tetrachlorobiphenyl inhibits the reaction [the compound results in increased expression of POC1A mRNA] (PMID 19467301)
- Rimonabant inhibits the reaction [the compound results in decreased expression of POLD2 mRNA] (PMID 19030233)
- 3,4,3',4'-tetrachlorobiphenyl inhibits the reaction [the compound results in increased expression of POLR2B mRNA] (PMID 19467301)
- Rimonabant inhibits the reaction [the compound results in decreased expression of POLR2J mRNA] (PMID 19030233)
- 1-(2-methylbenzoxazol-6-yl)-3-(1,5)naphthyridin-4-yl urea inhibits the reaction [the compound results in decreased expression of POMC mRNA] (PMID 27071101)
- 1-(2-methylbenzoxazol-6-yl)-3-(1,5)naphthyridin-4-yl urea inhibits the reaction [the compound results in decreased expression of POMC protein] (PMID 27071101)
- 1-(2-methylbenzoxazol-6-yl)-3-(1,5)naphthyridin-4-yl urea inhibits the reaction [the compound results in decreased secretion of POMC protein modified form] (PMID 27071101)
- AM 251 inhibits the reaction [the compound results in decreased expression of POMC mRNA] (PMID 27071101)
- AM 251 inhibits the reaction [the compound results in decreased expression of POMC protein] (PMID 27071101)
- AM 251 inhibits the reaction [the compound results in decreased secretion of POMC protein modified form] (PMID 27071101)
- bisphenol A promotes the reaction [the compound results in decreased expression of POMC mRNA] (PMID 33254826)
- bisphenol A promotes the reaction [the compound results in decreased expression of POMC protein] (PMID 33254826)
- Quercetin inhibits the reaction [the compound results in decreased expression of PON1 mRNA] (PMID 22447684)
- Quercetin inhibits the reaction [the compound results in decreased expression of PON1 protein] (PMID 22447684)
- 3,4,3',4'-tetrachlorobiphenyl inhibits the reaction [the compound results in increased expression of POR mRNA] (PMID 19467301)
- [the compound co-treated with Dietary Sucrose] results in increased expression of POR mRNA (PMID 28433925)
- [the compound co-treated with perfluorooctane sulfonic acid] results in increased expression of POR mRNA (PMID 32979393)
- [the compound co-treated with perfluorooctane sulfonic acid] results in increased expression of POR protein (PMID 32979393)
- [Quercetin co-treated with the compound] affects the expression of POR mRNA (PMID 23359794)
- [2,4,5,2',4',5'-hexachlorobiphenyl co-treated with the compound] results in decreased expression of PPARA mRNA (PMID 23618531)
- 3,4,3',4'-tetrachlorobiphenyl inhibits the reaction [the compound results in increased expression of PPARA mRNA] (PMID 19467301)
- acanthoic acid inhibits the reaction [the compound results in decreased expression of PPARA protein] (PMID 31421115)
- [Benzo(a)pyrene co-treated with the compound] results in decreased expression of PPARA protein (PMID 31730885)
- Benzo(a)pyrene promotes the reaction [the compound results in decreased expression of PPARA mRNA] (PMID 31730885)
- [bisphenol A co-treated with Tetrachlorodibenzodioxin co-treated with 2,4,5,2',4',5'-hexachlorobiphenyl co-treated with Diethylhexyl Phthalate] affects the reaction [[the compound co-treated with Sucrose] affects the expression of PPARA mRNA] (PMID 25909471)
- Chromium inhibits the reaction [the compound results in decreased expression of PPARA protein] (PMID 20513351)
- Coptidis rhizoma extract inhibits the reaction [the compound results in decreased expression of PPARA mRNA] (PMID 38103844)
- [the compound co-treated with 5-aminoisoquinolinone] results in decreased expression of PPARA mRNA (PMID 27984176)
- [the compound co-treated with Cholesterol, Dietary] results in decreased expression of PPARA mRNA (PMID 20835264)
- [the compound co-treated with Cholesterol, Dietary] results in decreased expression of PPARA protein (PMID 20835264)
- [the compound co-treated with Dietary Sucrose] results in decreased expression of PPARA mRNA (PMID 21462320, 31273855)
- [the compound co-treated with Dietary Sucrose] results in decreased expression of PPARA protein (PMID 31273855)
- [the compound co-treated with Dietary Sucrose] results in increased expression of PPARA mRNA (PMID 28433925, 30722647)
- [the compound co-treated with Diethylhexyl Phthalate] results in increased expression of PPARA mRNA (PMID 38199361)
- [the compound co-treated with N-(oxo-5,6-dihydrophenanthridin-2-yl)-N,N-dimethylacetamide hydrochloride] results in decreased expression of PPARA mRNA (PMID 27984176)
- [the compound co-treated with olaparib] results in decreased expression of PPARA mRNA (PMID 27984176)
- [the compound co-treated with Streptozocin] results in decreased expression of PPARA mRNA (PMID 29988851)
- [the compound co-treated with Streptozocin] results in decreased expression of PPARA protein (PMID 30129056)
- [the compound co-treated with Sucrose] affects the expression of PPARA mRNA (PMID 25909471)
- the compound inhibits the reaction [2,2',4,4'-tetrabromodiphenyl ether results in increased expression of PPARA mRNA] (PMID 29523931)
- the compound inhibits the reaction [endosulfan sulfate results in increased expression of PPARA mRNA] (PMID 33070067)
- the compound inhibits the reaction [Tetrachlorodibenzodioxin results in decreased expression of PPARA mRNA] (PMID 27713108)
- the compound promotes the reaction [testosterone 17 beta-cypionate results in increased expression of PPARA mRNA] (PMID 29704577)
- Escin inhibits the reaction [the compound results in decreased expression of PPARA mRNA] (PMID 36905866)
- Escin inhibits the reaction [the compound results in decreased expression of PPARA protein] (PMID 36905866)
- flavangenol inhibits the reaction [the compound results in decreased expression of PPARA mRNA] (PMID 22227333)
- Glucagon analog inhibits the reaction [[the compound co-treated with Streptozocin] results in decreased expression of PPARA mRNA] (PMID 29988851)
- [hexabromocyclododecane co-treated with the compound] results in increased expression of PPARA mRNA (PMID 24398136)
- naringenin inhibits the reaction [[Streptozocin co-treated with the compound co-treated with Carboxymethylcellulose Sodium] results in decreased expression of PPARA protein] (PMID 31063766)
- naringin inhibits the reaction [the compound results in decreased expression of PPARA mRNA] (PMID 22198281)
- neohesperidin inhibits the reaction [the compound results in decreased expression of PPARA mRNA] (PMID 28554169, 32759940)
- neohesperidin inhibits the reaction [the compound results in decreased expression of PPARA protein] (PMID 28554169)
- N-(oxo-5,6-dihydrophenanthridin-2-yl)-N,N-dimethylacetamide hydrochloride inhibits the reaction [[the compound co-treated with Dietary Sucrose] results in decreased expression of PPARA mRNA] (PMID 31273855)
- N-(oxo-5,6-dihydrophenanthridin-2-yl)-N,N-dimethylacetamide hydrochloride inhibits the reaction [[the compound co-treated with Dietary Sucrose] results in decreased expression of PPARA protein] (PMID 31273855)
- [nuciferine co-treated with the compound co-treated with Streptozocin] results in decreased expression of PPARA mRNA (PMID 30129056)
- nuciferine inhibits the reaction [[the compound co-treated with Streptozocin] results in decreased expression of PPARA protein] (PMID 30129056)
- nuciferine inhibits the reaction [the compound results in decreased expression of PPARA mRNA] (PMID 35755273)
- Plant Oils inhibits the reaction [the compound results in decreased expression of PPARA mRNA] (PMID 30597221)
- [Plant Preparations co-treated with the compound] affects the expression of PPARA mRNA (PMID 25861419)
- PPARA protein results in increased susceptibility to the compound (PMID 16357043)
- PPARGC1B protein inhibits the reaction [the compound results in increased expression of PPARA mRNA] (PMID 17932310)
- puerarin inhibits the reaction [[the compound co-treated with Dietary Sucrose] results in decreased expression of PPARA mRNA] (PMID 31273855)
- puerarin inhibits the reaction [[the compound co-treated with Dietary Sucrose] results in decreased expression of PPARA protein] (PMID 31273855)
- Quercetin inhibits the reaction [[the compound co-treated with Dietary Sucrose] results in decreased expression of PPARA mRNA] (PMID 21462320)
- Quercetin inhibits the reaction [the compound results in decreased expression of PPARA mRNA] (PMID 22447684)
- [Resveratrol co-treated with the compound] results in increased expression of PPARA mRNA (PMID 26423427)
- [Resveratrol co-treated with the compound] results in increased expression of PPARA protein (PMID 26423427)
- Rosiglitazone inhibits the reaction [the compound results in decreased expression of PPARA mRNA] (PMID 17456854)
- Simvastatin inhibits the reaction [[the compound co-treated with Cholesterol, Dietary] results in decreased expression of PPARA mRNA] (PMID 20835264)
- Simvastatin inhibits the reaction [[the compound co-treated with Cholesterol, Dietary] results in decreased expression of PPARA protein] (PMID 20835264)
- [Streptozocin co-treated with the compound co-treated with Carboxymethylcellulose Sodium] results in decreased expression of PPARA protein (PMID 31063766)
- [Streptozocin co-treated with the compound] results in decreased expression of PPARA mRNA (PMID 39265716)
- tectorigenin inhibits the reaction [the compound results in decreased expression of PPARA mRNA] (PMID 35390440)
- tectorigenin inhibits the reaction [the compound results in decreased expression of PPARA protein] (PMID 35390440)
- TERT protein inhibits the reaction [[Streptozocin co-treated with the compound] results in decreased expression of PPARA mRNA] (PMID 39265716)
- testosterone 17 beta-cypionate promotes the reaction [the compound results in increased expression of PPARA mRNA] (PMID 29704577)
- [Tetrachlorodibenzodioxin co-treated with bisphenol A co-treated with 2,4,5,2',4',5'-hexachlorobiphenyl co-treated with Diethylhexyl Phthalate co-treated with the compound] results in increased expression of PPARA mRNA (PMID 23756648)

Compound: Dietary Fats (MeSH D004041)
